Organism: Mycoplasma capricolum subsp. capricolum (strain California kid / ATCC 27343 / NCTC 10154)

Sub-pathway: CoA from (R)-pantothenate
Step 4 of 5: Phosphopantetheine adenylyltransferase, gene coaD (MCAP_0232), UniProt P45616, EC 2.7.7.3
  (R)-4'-phosphopantetheine + ATP + H(+) = 3'-dephospho-CoA + diphosphate [RHEA:19801]
  Cofactors: Mg(2+)
  Location: Cytoplasm
  Evidence for the pathway: by sequence model

Pathway: coenzyme A biosynthesis (cofactor biosynthesis) in Mycoplasma capricolum subsp. capricolum (strain California kid / ATCC 27343 / NCTC 10154).
